Hydrogen sulfide biosynthesis in Pseudomonas savastanoi pv. phaseolicola (strain 1448A / Race 6) (Pseudomonas syringae pv. phaseolicola (strain 1448A / Race 6))

Class: Sulfur metabolism

Sub-pathway: sulfite from sulfate
Step 1 of 3: Sulfate adenylyltransferase subunit 2, gene cysD (PSPPH_4133), UniProt Q48ED3, EC 2.7.7.4
  sulfate + ATP + H(+) = adenosine 5'-phosphosulfate + diphosphate [RHEA:18133]
  Evidence for the pathway: by sequence model
